Pathway figure: Cell-specific Kaiso (ZBTB33) Regulation of Cell Cycle through Cyclin D1 and Cyclin E1.
Paper: Cell-specific Kaiso (ZBTB33) Regulation of Cell Cycle through Cyclin D1 and Cyclin E1. Amir Pozner, et al. J Biol Chem. 2016 Nov 18;291(47):24538-24550. PMC5114407, F7
Possible Homo sapiens genes, matched automatically to the figure's text: CDK6, CDK4, CCND1, CDK2, CCNE1

Caption: Diagram illustrating the canonical cyclin D1/cyclin E1/RB1/E2F pathway in regulating G1- to S-phase progression (top) in comparison with proposed models for the consequences of ZBTB33 depletion on these pathways in HeLa (left) and HEK293 (right) cells.
